Regulon: GlcR regulon
Organism: Bacillus subtilis subsp. subtilis str. 168
Source: RegPrecise 3
Regulator type: Transcription factor
Size: 2 genes in 1 operons
Method: comparative genomics reconstruction; positions are relative to the first gene's start codon
Regulator family: DeoR
Regulator locus tag: BSU36300
Regulog: GlcR - Bacillales

Regulated operons:
- glcR-ywpJ. Sites: ACTTAAA-(3)-ACTTATT at -86 (score 7.6); ACTTATA-(3)-ACTTATA at -45 (score 8.6). Genes: glcR (BSU36300): Transcriptional regulator, DeoR family; ywpJ (BSU36290): Hydrolase (HAD superfamily).
